SynGO synapse annotation of Dnajc6
GO-CAM causal activity model. Organism: Mus musculus.
Rationale: The authors isolate highly purified clathrin-coated vesicles (CCVs) from mouse brain. In the results section they state "Detailed analysis of CCV samples by mass spectrometry revealed that the large majority of CCVs seems to be derived from the synapses, yet some CCV come from neuronal cell body/intracellular membranes..." A mass spectrometry analysis of these CCVs reveals auxilin (DNAJC6). Given extensive evidence of a BP for auxilin in synaptic vesicle recycling, it is highly likely that this identification represents auxilin on pre-synpatic CCVs.. Experimental description: First line of results, "We have prepared CCVs from mouse brain...."
Gene products: Dnajc6

Annotated activities:
1. activity of Dnajc6 [PMID 29652249]
   occurs in: extrinsic component of presynaptic endocytic zone membrane [PMID 29652249]